Olfr652 (MGI:MGI:3030486)
Organism: Mus musculus
Type: Gene Ontology causal activity model

Annotated activities:
- Or52h7 acts causally upstream of or within sensory perception of smell [sequence alignment: PMID 14611657]
- Or52h7 acts causally upstream of or within G protein-coupled receptor signaling pathway [sequence alignment: PMID 14611657]
- Or52h7 has olfactory receptor activity [sequence alignment: PMID 14611657]
Other statements:
- Or52h7 (located in membrane) [sequence alignment: PMID 14611657]